Regulator: CCL5
Type: protein
Organism: Homo sapiens
Identifier: P13501
Protein name: C-C motif chemokine 5

Targets:
1. CCL5 up-regulates Metastasis (phenotype) (indirect). PMID 38339310
2. CCL5 up-regulates CCR1 by binding. PMID 10734056
3. CCL5 up-regulates CCR3 by binding. PMID 10734056
4. CCL5 up-regulates the activity of CCR5 by binding. PMID 38339310
5. CCL5 represses the expression of hsa-miR-199a-5p (microRNA) by post transcriptional regulation. PMID 25444917
6. CCL5 represses the expression of hsa-miR-200b-5p (microRNA) by post transcriptional regulation (indirect). PMID 25301739